Pathway figure: New molecular targeted drugs
Paper: Progress in the mechanism and targeted drug therapy for COPD. Cuixue Wang, et al. Signal Transduct Target Ther. 2020;5:248. PMC7588592, F2
Possible Homo sapiens genes, matched automatically to the figure's text: EGFR, VIP, ICAM1
Possible Mus musculus genes, matched automatically to the figure's text: Egfr, Vip, Icam1

Caption: New molecular targeted drugs. Based on the molecular mechanism of COPD, many new molecular targeted drugs have been developing in recent years. Antioxidants scavenge ROS and inhibit oxidative stress in the lungs and reduce cellular damage and inflammation. Protease inhibitors restore the balance between protease and anti-protease by inhibiting. proteases. Cytokine and chemokine inhibitors play an important role in reducing the inflammatory response. Adhesion molecule inhibitors can block inflammatory cells, which continuously migrate from the blood vessels to the tissue. PDE4 inhibitors inhibit PDE4 production to increase the cAMP activity in cells. In the occurrence and development of COPD, the signalling molecules, such as NF-κB, MAPK, PI3K and VIP help regulate inflammation and airway remodellings, and represent plausible targets for the development of therapeutic candidates. Candidate drugs include inhibitors of p38MAPK, NF-κB and PI3K, and vasoactive intestinal peptide (VIP). The inhibitor of EGFR reduces internalisation of EGFR but does not reduce mucin stores. TGF-β inhibitor reduces a fibrotic airway remodelling and downregulates MMP expression, Endothelin inhibitors prevent the progression of pulmonary hypertension in COPD. Adenosine A2a receptor inhibits neutrophil superoxide production, phagocytosis, adhesion and cytokine release. Macrolides reduces the inflammation of COPD by regulating the PI3K/Akt-Nrf2 pathway and control transcription factors such as NF-κB and AP-1 to inhibit the production of inflammatory cytokines. PPAR agonists exert antioxidant and anti-inflammatory effects by down-regulating NF-κB and other pro-inflammatory transcription factors
